Peptidoglycan biosynthesis in Limosilactobacillus fermentum (Lactobacillus fermentum)

Class: Cell wall biogenesis

Member: Glutamate racemase, gene murI, UniProt Q03469, EC 5.1.1.3
  L-glutamate = D-glutamate [RHEA:12813] PMID:10194325, PMID:8097110, PMID:8385993
  Function: Provides the (R)-glutamate required for cell wall biosynthesis.
  Evidence for the pathway: by sequence model
